Text mining of the figure suggests these Homo sapiens genes: CCL14, HTATIP2, NUPR1, DDIT3, TAS2R13, TRIB3, CXCR1, C3

Caption: Palmitate induces ER stress and activation of the UPR pathway to stimulate CHOP expression, leading to cytochrome c release and activation of caspase-mediated apoptotic pathways via increasing Nupr1 expression. Both CHOP and Nupr1 up-regulate TRB3 expression to modulate cell survival. Nupr1 overexpression markedly promotes caspase-mediated apoptosis. ER, endoplasmic reticulum; UPR, unfolded protein response; Cyto-C, cytochrome c; CC3, cleaved caspase-3; →, single-step stimulation; ----, putative single-step stimulation; → →, multistep stimulations; ⊥ ⊥, multistep inhibitions.
Paper: Nupr1 regulates palmitate-induced apoptosis in human articular chondrocytes. Li Tan, et al. Biosci Rep. 2019 Feb 28;39(2):BSR20181473. PMC6379229, F7
Pathway figure: Nupr1 regulates palmitate-induced apoptosis in human articular chondrocytes
